Mitophagy and Alzheimer’s disease: cellular and molecular mechanisms
Mitophagy and Alzheimer’s disease: cellular and molecular mechanisms. Jesse S. Kerr, et al. Trends Neurosci. ;40(3):151-166. PMC5341618, F1

A. A simplified overview of the mitophagy pathway. A damaged mitochondrion is marked and recognized by the autophagic machinery, forming an autophagosome. This then fuses to a lysosome to be degraded.B. Major autophagy/mitophagy proteins in the process of mitophagosome elongation and maturation across species. Major homology has been found in the higher eukaryotes; however, mammalian orthologues of many autophagy related proteins (ATGs) in yeast have not yet been identified. See for more details of the functions of each of the proteins. ‘-’, unknown.*In yeast, ATG7 activates ATG12, passes to ATG10, then to ATG5-ATG12 complex. Yeast cells add ATG16L to form complex at membrane. This complex facilitates ATG8-phosphatidylethanolamine (PE) formation through stimulating ATG3 [, ].C. Proteins involved in mitophagy in mammalian cells. PINK1 translocation into mitochondria is stopped upon loss of mitochondrial membrane potential, causing PINK1 to accumulate on mitochondria. Together with Parkin, these proteins form phospho-ubiquitin chains on mitochondrial outer membrane proteins such as VDAC1, which recruit autophagy receptors such as optineurin (OPTN) and NDP52, which bind to both ubiquitin and LC3 (an autophagosomal protein), inducing the formation of the autophagosome.Abbreviations: FIS1- fission, mitochondrial 1; MGM1- mitochondrial dynamin-like GTPase; DNM1- dynamin 1; OPA1- Optic atrophy 1; DRP1- Dynamin-Related Protein; MARF- Mitochondrial assembly regulatory factor; PINK1- PTEN induced putative kinase 1; FZO1- mitofusin; VDAC1- voltage dependent anion channel 1; TBK1- TANK binding kinase 1; TAX1BP1- Tax1 binding protein 1; OPTN- Optineurin; NDP52(CALCOCO2)-calcium binding and coiled-coil domain 2; SQST1- SeQueSTosome related; REF2P–refractory to sigma P; NBR1- neighbor of Brca1 gene 1; DFCP1(ZFYVE1)- zinc finger FYVE-type containing 1; ATG- autophagy related gene; WIPI1- WD repeat domain, phosphoinositide interacting 1; FUNDC1- FUN14 domain containing 1; MAP1LC3-microtubule associated protein 1 light chain 3; BNIP3- BCL2 interacting protein 3; UNC51-Serine/threonine-protein kinase unc-51; ULKB- unc-51 like autophagy activating kinase 1; BEC1- Beclin homolog; BCL2L13- BCL2 like 13; PE- phosphatidylethanolamine; AMBRA1- autophagy and beclin 1 regulator 1; USP30- ubiquitin specific peptidase 30; LRPPRC- leucine rich pentatricopeptide repeat containing; P - Phosphate; Ub – Ubiquitin.

Candidate Homo sapiens genes, from OCR of the figure and alias matching: FIS1, DNM1, PINK1, MUL1, MFN1, MFN2, VDAC1, TBK1, OPTN, NBR1, FUNDC1, MAP1LC3C, MAP1LC3A, BNIP3, AMBRA1, ULK2, BCL2L13, ATG7, ATG10, ATG12, ATG5, USP30, LRPPRC
